MNXR120646: reaction in the MetaNetX namespace

Reaction: CTP (MNXM1103718) + 5,7-diacetamido-3,5,7,9-tetradeoxy-L-glycero-D-galacto-non-2-ulosonate (MNXM164333) = diphosphate (MNXM11) + CMP-5,7-diacetamido-3,5,7,9-tetradeoxy-L-glycero-D-galacto-non-2-ulosonate (MNXM167458)
Mass and charge balanced.
Compounds:
- CTP (MNXM1103718; chebi:37563), C9H12N3O14P3, charge -4, SMILES NC1=NC(=O)N([C@@H]2O[C@H](COP(=O)([O-])OP(=O)([O-])OP(=O)([O-])[O-])[C@@H](O)[C@H]2O)C=C1
- 5,7-diacetamido-3,5,7,9-tetradeoxy-L-glycero-D-galacto-non-2-ulosonate (MNXM164333; metacycM:CPD-18453), C13H21N2O8, charge -1, SMILES CC(=O)N[C@H]([C@@H]1O[C@](O)(C(=O)[O-])C[C@H](O)[C@H]1NC(C)=O)[C@H](C)O
- diphosphate (MNXM11; chebi:33019), HO7P2, charge -3, SMILES [H]OP(=O)([O-])OP(=O)([O-])[O-]
- CMP-5,7-diacetamido-3,5,7,9-tetradeoxy-L-glycero-D-galacto-non-2-ulosonate (MNXM167458; metacycM:CPD-18464), C22H32N5O15P, charge -2, SMILES CC(=O)N[C@H]([C@@H]1O[C@](OP(=O)([O-])OC[C@H]2O[C@@H](N3C=CC(N)=NC3=O)[C@H](O)[C@@H]2O)(C(=O)[O-])C[C@H](O)[C@H]1NC(C)=O)[C@H](C)O
EC numbers: 2.7.7

The same reaction in each source database:
- MetaCyc RXN-17083: 5,7-diacetamido-3,5,7,9-tetradeoxy-L-glycero-D-galacto-non-2-ulosonate + CTP => CMP-5,7-diacetamido-3,5,7,9-tetradeoxy-L-glycero-D-galacto-non-2-ulosonate + diphosphate
- ModelSEED rxn42205: CTP + 5,7-diacetamido-3,5,7,9-tetradeoxy-L-glycero-D-galacto-non-2-ulosonate = PPi + H+ + 8eLeg5Ac7Ac
